Regulon: DREB1A regulon
Species: Arabidopsis thaliana
Database: PlantRegMap
Regulator gene: AT4G25480, dehydration response element B1A

Targets (1):
- KIN2 (AT5G15970), stress-responsive protein (KIN2) / stress-induced protein (KIN2) / cold-responsive protein (COR6.6) / cold-regulated protein (COR6.6): FunTFBS, literature, motif, motif_CE, motif_DGF (seed coat)
